L-histidine biosynthesis in Williopsis jadinii (Torula yeast) (Cyberlindnera jadinii)

Class: Amino-acid biosynthesis

Sub-pathway: L-histidine from 5-phospho-alpha-D-ribose 1-diphosphate
Step 6 of 9: Imidazoleglycerol-phosphate dehydratase, gene HIS3, UniProt O94126, EC 4.2.1.19
  D-erythro-1-(imidazol-4-yl)glycerol 3-phosphate = 3-(imidazol-4-yl)-2-oxopropyl phosphate + H2O [RHEA:11040]
